Organism: Vibrio cholerae serotype O1 (strain M66-2)

Sub-pathway: D-fructose 6-phosphate from N-acetylneuraminate
Step 2 of 5: N-acetylmannosamine kinase, gene nanK (VCM66_1720), UniProt C3LNA1, EC 2.7.1.60
  an N-acyl-D-mannosamine + ATP = an N-acyl-D-mannosamine 6-phosphate + ADP + H(+) [RHEA:23832]
  Evidence for the pathway: by sequence model
Step 3 of 5: N-acetylmannosamine-6-phosphate 2-epimerase, gene nanE (VCM66_1719), UniProt C3LNA0, EC 5.1.3.9
  an N-acyl-D-mannosamine 6-phosphate => an N-acyl-D-glucosamine 6-phosphate [RHEA:23932]
  aldehydo-N-acetyl-D-mannosamine 6-phosphate => N-acetyl-D-glucosamine 6-phosphate [RHEA:25257]
  Function: Epimerase involved in the degradation of sialic acid. Converts N-acetylmannosamine-6-phosphate (ManNAc-6-P) to N-acetylglucosamine-6-phosphate (GlcNAc-6-P).
  Evidence for the pathway: by sequence model
Step 5 of 5: Glucosamine-6-phosphate deaminase, gene nagB (VCM66_A0983), UniProt C3LWT7, EC 3.5.99.6
  alpha-D-glucosamine 6-phosphate + H2O = beta-D-fructose 6-phosphate + NH4(+) [RHEA:12172]
  Regulation: Allosterically activated by N-acetylglucosamine 6-phosphate (GlcNAc6P).
  Function: Catalyzes the reversible isomerization-deamination of glucosamine 6-phosphate (GlcN6P) to form fructose 6-phosphate (Fru6P) and ammonium ion.
  Evidence for the pathway: by sequence model

Pathway: N-acetylneuraminate degradation (amino-sugar metabolism) in Vibrio cholerae serotype O1 (strain M66-2).
